RecQ
Organism: Homo sapiens
Source: UniProt family, subfamily

Members (5):
- BLM, RECQL, RECQL4, RECQL5, WRN